Curated chemical-gene interactions, Comparative Toxicogenomics Database
Organism: Rattus norvegicus

Interactions in context:
- the compound inhibits the reaction [Vincristine results in decreased expression of ACHE protein] (PMID 8413926)

Compound: xaliproden (MeSH C462299)
